Organism: Homo sapiens
Source: HGNC, mainclass

Members (5):
1. DLD, DLST, KGD4, OGDH, OGDHL

Category: Oxoglutarate dehydrogenase complex